betaxanthin biosynthesis (via dopaxanthin)

Source: MetaCyc pathway diagram

Processes:
1. betalamate + tyr => portulacaxanthin II + H+ + H2O
2. L-ascorbate + H+ + portulacaxanthin II + O2 => L-dehydro-ascorbate + dopaxanthin + H2O
   catalysed by: tyrosinase (subunit 1 tyrosinase, subunit 2 tyrosinase)
3. betalamate + L-dopa => dopaxanthin + H+ + H2O
4. 2 dopaxanthin + O2 => 2 H2O + 2 dopaxanthin quinone
   catalysed by: tyrosinase (subunit 1 tyrosinase, subunit 2 tyrosinase)
5. dopaxanthin quinone + H+ => betanidin

Identifier: PWY-5404
